A human gene variant entry

Variations:
* mutations; OmimVar: 612895

Networks:
* WNT signaling (nt06505)

Diseases:
* Robinow syndrome (H00485)

Name of this variant: NXN mutation
KEGG variant 64359v1, Homo sapiens
Type: 
Gene: NXN  nucleoredoxin

References:
* Huybrechts Y et al. WNT Signaling and Bone: Lessons From Skeletal Dysplasias and Disorders. Front Endocrinol (Lausanne) 11:165 (2020) PMID:32328030
